BRCA2
Type: protein
Organism: Homo sapiens
Identifier: P51587
Protein name: Breast cancer type 2 susceptibility protein

Curated causal relations that act on it:
- Fanconi anemia ID complex (complex: FANCD2, FANCI) up-regulates BRCA2 (indirect).
  Evidence (PMID 18985065): Once monoubiquitinated, the ID complex becomes associated with chromatin and is redistributed to DNA-damage sites, forming foci that are visible by immunofluorescence and colocalizing with other DNA-repair molecules, notably BRCA1, BRCA2 and γH2AX.
- FANCD2 (Fanconi anemia group D2 protein) up-regulates the activity of BRCA2 by binding; regulator modified by phosphorylation:Ser331.
  Evidence (PMID 19861535; Homo sapiens, Fanconi anemia disease specific cell type): Fanconi anemia complementation group FANCD2 protein serine 331 phosphorylation is important for fanconi anemia pathway function and BRCA2 interaction
- PALB2 (Partner and localizer of BRCA2) up-regulates BRCA2 by binding.
  Evidence (PMID 16793542; Homo sapiens, breast cancer cell): Palb2 colocalizes with brca2 in nuclear foci, promotes its localization and stability in key nuclear structures (e.g., chromatin and nuclear matrix), and enables its recombinational repair and checkpoint functions.
- FANCD2 (Fanconi anemia group D2 protein) up-regulates the activity of BRCA2 by relocalization.
  Evidence (PMID 15199141; Homo sapiens): FANCD2-Ub then promotes BRCA2 loading into a chromatin complex.
- EMSY (BRCA2-interacting transcriptional repressor EMSY) down-regulates the activity of BRCA2 by binding.
  Evidence (PMID 14651845; Homo sapiens, HeLa cell): The EMSY protein interacts precisely with a highly conserved transactivating region at the N terminus of the breast cancer protein BRCA2, and has endogenous transcriptional repressor activity when recruited to a high basal promoter. We have suggested that the independent activation domain of BRCA2 within exon 3 might have some role in transcription (Milner et al., 1997). The identification of the repressor protein EMSY, which binds and silences this domain, is consistent with such a function.
- PLK1 (Serine/threonine-protein kinase PLK1) down-regulates the activity of BRCA2 by phosphorylation at Thr203 (SSLATPPtLSSTVLI), Ser193 (AEVDPDMsWSSSLAT), Thr207 (TPPTLSStVLIVRNE), Ser206 (ATPPTLSsTVLIVRN), Ser205 (LATPPTLsSTVLIVR).
  Evidence (PMID 12815053; Homo sapiens): M phase-specific phosphorylation of brca2 by polo-like kinase 1 correlates with the dissociation of the brca2-p/caf complex.Plk1 interacts with brca2 in vivo, and mutation of ser193, ser205/206, and thr203/207 to ala in br-n1 abolished plk1 phosphorylation, suggesting that brca2 is the substrate of plk1
- PLK1 (Serine/threonine-protein kinase PLK1) acts, with unknown effect, on BRCA2 by phosphorylation at Ser206 (ATPPTLSsTVLIVRN), Thr203 (SSLATPPtLSSTVLI), Ser193 (AEVDPDMsWSSSLAT), Thr207 (TPPTLSStVLIVRNE), Ser205 (LATPPTLsSTVLIVR).
  Evidence (PMID 12815053; Homo sapiens, U2-OS cell): Plk1 interacts with BRCA2 in vivo, and mutation of Ser193, Ser205/206, and Thr203/207 to Ala in BR-N1 abolished Plk1 phosphorylation, suggesting that BRCA2 is the substrate of Plk1. Furthermore, both the hyperphosphorylated and hypophosphorylated forms of BRCA2 bind to RAD51, whereas the M phase hyperphosphorylated form of BRCA2 no longer associates with the P/CAF, suggesting that the dissociation of P/CAF-BRCA2 complex is regulated by phosphorylation.